A biosynthetic gene cluster
Organism: Cystobacterineae sp. MCy12733 (NCBI taxon 1934914)
Biosynthetic class: NRPS, Type I; PKS, Type I
Locus: PP073370. Evidence linking the locus to the compound: Heterologous expression [doi:10.1128/spectrum.03689-23]
Annotation: completeness unknown, quality high, entry pending.

Genes, in cluster order
- ang1 (WRX36524.1): acetyl-CoA C-acetyltransferase. predicted role: biosynthetic, additional; domains ketoacyl-synt
- ang2 (WRX36526.1): succinyl-CoA 3-ketoacid-coenzyme A transferase subunit A
- ang3 (WRX36527.1): succinyl-CoA 3-ketoacid-coenzyme A transferase subunit B
- ang4 (WRX36528.1): pilus assembly protein PilZ
- ang5 (WRX36522.1): class I SAM-dependent RNA methyltransferase
- ang6 (WRX36521.1): carbon monoxide oxidation accessory protein CoxE
- angA (WRX36519.1): myxalamid-type polyketide synthase MxaB/epothilone polyketide synthase D. predicted role: biosynthetic; domain order ACP - PKS_KS(Hybrid-KS) - PKS_AT - PKS_AT - PKS_DH - PKS_ER - PKS_KR - PKS_PP
- angB (WRX36518.1): hypothetical protein. predicted role: biosynthetic; domain order PKS_KS(Hybrid-KS) - PKS_AT - PKS_KR - PKS_PP - PKS_KS(Hybrid-KS) - PKS_AT - PKS_DH - PKS_ER - PKS_KR - PKS_PP
- angC (WRX36515.1): hypothetical protein. predicted role: biosynthetic; domain order PKS_KS(Hybrid-KS) - PKS_AT - PKS_DH - PKS_KR - PKS_PP - PKS_KS(Modular-KS) - PKS_AT - PKS_KR - PKS_PP - PKS_KS(Modular-KS) - PKS_AT - PKS_DH2 - PKS_ER - PKS_KR - PKS_PP - PKS_KS(Hybrid-KS) - PKS_AT - PKS_DH - ACP
- angD (WRX36516.1): hypothetical protein. predicted role: biosynthetic; domain order Condensation_LCL - AMP-binding - PCP - PKS_KS(Hybrid-KS) - PKS_AT - PKS_DH - PKS_ER - PKS_KR - PKS_PP - PKS_KS(Modular-KS) - PKS_AT - PKS_ER - PKS_KR - PKS_PP
- angE (WRX36517.1): hypothetical protein. predicted role: biosynthetic; domain order PKS_KS(Hybrid-KS) - PKS_AT - PKS_KR - PKS_PP - PKS_KS(Hybrid-KS) - PKS_AT - PKS_DH - PKS_ER - PKS_KR - PKS_PP - Thioesterase
- angF (WRX36525.1): acyl-CoA dehydrogenase, short-chain specific. predicted role: biosynthetic, additional; domains Acyl-CoA_dh_N, Acyl-CoA_dh_M, Acyl-CoA_dh_1
- ang7 (WRX36523.1): efflux RND transporter periplasmic adaptor subunit. predicted role: transport
- ang8 (WRX36520.1): efflux pump membrane transporter BepE. predicted role: transport

References: doi:10.1128/spectrum.03689-23

This cluster makes Angiolam A, Angiolam B, Angiolam C, Angiolam D and 1 more (MIBiG BGC0003135).

Compounds
- Angiolam A: C34H53NO7, 587.3822 Da; SMILES C[C@@H]1CC[C@H](OC(=O)/C(=C/[C@@H]([C@@H]([C@H](C(=O)CC[C@@H](NC(=O)CC1=O)C)C)O)C)/C)/C=C/[C@@H](C)CC[C@H](/C(=C/C=C)/C)O; bioactivity: Antiparasitic; structure evidence: Mass spectrometry [doi:10.1128/spectrum.03689-23]; database ids npatlas:NPA020868
- Angiolam B: C34H51NO7, 585.3666 Da; SMILES C[C@H]1[C@H](O)[C@@H](C)\C=C(/C)C(=O)O[C@@H](CC[C@@H](C)C(=O)CC(=O)N[C@@H](C)CCC1=O)\C=C\[C@H](C)CCC(=O)/C(C)=C/C=C; bioactivity: Antiparasitic; structure evidence: Mass spectrometry [doi:10.1128/spectrum.03689-23]
- Angiolam C: C34H55NO7, 589.3978 Da; SMILES C[C@H]1[C@H](O)[C@@H](C)\C=C(/C)C(=O)O[C@@H](CC[C@@H](C)C(=O)CC(=O)N[C@@H](C)CCC1=O)\C=C\[C@H](C)CC[C@H](O)/C(C)=C/CC; bioactivity: Antiparasitic; structure evidence: Mass spectrometry [doi:10.1128/spectrum.03689-23]
- Angiolam D: C35H55NO7, 601.3978 Da; SMILES C[C@H]1[C@H](O)[C@@H](C)\C=C(/CC)C(=O)O[C@@H](CC[C@@H](C)C(=O)CC(=O)N[C@@H](C)CCC1=O)\C=C\[C@H](C)CC[C@H](O)/C(C)=C/C=C; bioactivity: Antiparasitic; structure evidence: Mass spectrometry [doi:10.1128/spectrum.03689-23]
- Angiolam F: C36H57NO7, 615.4135 Da; SMILES C[C@H]1[C@H](O)[C@H](\C=C(/CC)C(=O)O[C@@H](CC[C@@H](C)C(=O)CC(=O)N[C@@H](C)CCC1=O)\C=C\[C@H](C)CC[C@H](O)/C(C)=C/C=C)CC; bioactivity: Antiparasitic; structure evidence: Mass spectrometry [doi:10.1128/spectrum.03689-23]